celastramycin A
Homo sapiens, Comparative Toxicogenomics Database, MeSH C472377

Effects on cell and tissue processes:
- [sodium arsenite affects hydrocarbon metabolic process] which results in increased abundance of celastramycin A, in Hep G2 Cells (PMID 38734222)
